EC 2.4.1.366: ginsenoside F1 6-O-glucosyltransferase (BRENDA)
Reaction: UDP-alpha-D-glucose + ginsenoside F1 = UDP + (20S)-ginsenoside Rg1
Class: Transferases > Glycosyltransferases > Hexosyltransferases
Synonyms: UGT, UGTPg101, uridine diphosphate glycosyltransferase
BRENDA pathways: ginsenoside metabolism
MetaCyc pathways: ginsenosides biosynthesis

Protein:
- Panax ginseng [Wei 2015]

Natural substrates and products:
- UDP-alpha-D-glucose + ginsenoside F1 -> UDP + (20S)-ginsenoside Rg1; Panax ginseng [Wei 2015]

Substrates and products:
- isoform UGTPg101 cannot glycosylate the C20-OH of ginsenosides Rh1 or Rg2 and the C6-OH of (20S)-protopanaxatriol; Panax ginseng [Wei 2015]
- UDP-alpha-D-glucose + (20S)-protopanaxadiol -> UDP + ginsenoside C-K; Panax ginseng [Wei 2015]
- UDP-alpha-D-glucose + (20S)-protopanaxatriol -> UDP + ginsenoside F1; Panax ginseng [Wei 2015]
- UDP-alpha-D-glucose + ginsenoside F1 -> UDP + ginsenoside Rg1; Panax ginseng [Wei 2015]
- UDP-alpha-D-glucose + ginsenoside Rg3 -> UDP + ginsenoside Rd; Panax ginseng [Wei 2015]
- UDP-alpha-D-glucose + ginsenoside Rh2 -> UDP + ginsenoside F2; Panax ginseng [Wei 2015]

Cloning:
- expressed in Escherichia coli BL21(DE3) cells; Panax ginseng [Wei 2015]

Names used:
- UGT; Panax ginseng [Wei 2015]
- UGTPg101 (isoform); Panax ginseng [Wei 2015]
- uridine diphosphate glycosyltransferase; Panax ginseng [Wei 2015]

References:
[Wei 2015] Wei, W.; Wang, P.; Wei, Y.; Liu, Q.; Yang, C.; Zhao, G.; Yue, J.; Yan, X.; Zhou, Z. Characterization of Panax ginseng UDP-glycosyltransferases catalyzing protopanaxatriol and biosyntheses of bioactive ginsenosides F1 and Rh1 in metabolically engineered yeasts (2015), Mol. Plant, 8, 1412-1424 .